Amylin
KEGG compound C16130
Also called: Islet amyloid polypeptide

Properties
* Sequence: Lys Cys Asn Thr Ala Thr Cys Ala Thr Gln Arg Leu Ala Asn Phe Leu Val His Ser Ser Asn Asn Phe Gly Ala Ile Leu Ser Ser Thr Asn Val Gly Ser Asn Thr Tyr (Disulfide bridge: 2-7)
* Type: Peptide
* Organism: Homo sapiens

Classification
* Compounds with biological roles > Hormones and transmitters > Peptide hormones > Amylin
* Bioactive peptides > Pancreatic peptides > Amylin

Cross-references
* PubChem: 47205440
* ChEBI: 80342
* J-GLOBAL: J2.798.283B
